Reaction: AH2 + 17beta-estradiol + O2 = A + 6beta-hydroxyestradiol-17beta + H2O
Not balanced or not checked.

The same reaction in each source database:
- ModelSEED: O2 + Estradiol + AH2 = H2O + 6beta-Hydroxyestradiol-17beta + A

Names: Estradiol-17beta,hydrogen-donor:oxygen oxidoreductase (6beta-hydroxylating); (6beta-hydroxylating); Estradiol-17beta,hydrogen-donor:oxygen oxidoreductase; R03086; estradiol 6beta-monooxygenase
EC numbers: 1.14.99.11 (estradiol 6beta-monooxygenase)
Source identifiers: ModelSEED rxn06310
MetaNetX MNXR189425
